Reaction: D-arabinitol (MNXM1018) + NADP(+) (MNXM5) = D-lyxose (MNXM1368630) + H(+) (MNXM1) + NADPH (MNXM738702)
Mass and charge balanced.

The same reaction in each source database:
- SABIO-RK: H+ + NADPH + D-Lyxose = NADP+ + D-Arabitol

Names: aldose reductase
EC numbers: 1.1.1.21 (aldose reductase)
Source identifiers: SABIO-RK 7781
MetaNetX MNXR144461
